MNXR171900: N(4)-acetylcytidine amidohydrolase

Reaction: H(+) + acetate + 2'-deoxycytidine = N(4)-acetyl-2'-deoxycytidine + H2O
Mass and charge balanced.
Compounds:
- H(+) (MNXM1; mnx:PROTON), H, charge 1, SMILES [H+]
- acetate (MNXM26; chebi:30089), C2H3O2, charge -1, SMILES CC(=O)[O-]
- 2'-deoxycytidine (MNXM704; chebi:15698), C9H13N3O4, charge 0, SMILES NC1=NC(=O)N([C@H]2C[C@H](O)[C@@H](CO)O2)C=C1
- N(4)-acetyl-2'-deoxycytidine (MNXM748295; chebi:146133), C11H15N3O5, charge 0, SMILES CC(=O)NC1=NC(=O)N([C@H]2C[C@H](O)[C@@H](CO)O2)C=C1
- H2O (WATER; mnx:WATER), H2O, charge 0, SMILES [H]O[H]
EC numbers: 3.5.1.135 (N(4)-acetylcytidine amidohydrolase)

The same reaction in each source database:
- Rhea 62936: N(4)-acetyl-2'-deoxycytidine + H2O = 2'-deoxycytidine + acetate + H(+)
